Roles of SIKs in the regulation of glucose, lipid metabolism and inflammation are illustrated
The potent roles of salt-inducible kinases (SIKs) in metabolic homeostasis and tumorigenesis. Zicheng Sun, et al. Signal Transduct Target Ther. 2020;5:150. PMC7423983, F2

The roles of SIKs in the regulation of glucose, lipid metabolism and inflammation are illustrated. SIKs’ regulatory effect is mainly through phosphorylating CRTC and class IIa HDACs to retain them in the cytoplasm. Therefore, SIKs repress various gene expression and then inhibit gluconeogenesis, lipogenesis, steroidogenesis and the production of IL-10. Besides, SIK2 upregulates GLUT4 expression by inhibiting transcriptional repressor ATF3, leading to glucose uptake. SIKs promote NF-κb signaling pathway and production of inflammatory factors such as IL-1β, IL-6, IL-12β, TNFα, and iNOS through downstream substrates CRTC. However, SIK1 and SIK3 inhibit the interaction of TRAF6 and TAB2, and then repress NF-κb signaling pathway. Energy deprivation and hormone (insulin, glucagon, and ACTH) presence all control the activity of SIKs kinase and regulate their effect on metabolism

Text mining of the figure suggests these Homo sapiens genes: TLR4, IRS1, TRAF6, TAB2, PCK1, FAS, IL10, PEPC
